# Class C VPS/HOPS complex

Organism: Homo sapiens
Source: CORUM
Cell line: HeLa cells
Purification: affinity chromatography technology
Reference: PMID 16143105

The class C VPS/HOPS complex, an established GEF for Rab7, interacts with Rab5 and is required for Rab5-to-Rab7 conversion.

Subunits (6):
- EEA1 (early endosome antigen 1): Early endosome antigen 1
- RAB5A (RAB5A, member RAS oncogene family): Ras-related protein Rab-5A
- VPS11 (VPS11 core subunit of CORVET and HOPS complexes): Vacuolar protein sorting-associated protein 11 homolog
- VPS16 (VPS16 core subunit of CORVET and HOPS complexes): Vacuolar protein sorting-associated protein 16 homolog
- VPS18 (VPS18 core subunit of CORVET and HOPS complexes): Vacuolar protein sorting-associated protein 18 homolog
- VPS39 (VPS39 subunit of HOPS complex): Vam6/Vps39-like protein

Functions: endosome; endocytosis; endosome organization
